R-spondin-4
Type: peptide

Targets:
- LGR4 [LGR4] (agonist, full agonist, non-selective; pEC50 10.1; human; PMID 21693646)
- LGR5 [LGR5] (agonist, full agonist, non-selective; pEC50 9.4; human; PMID 21693646)
- LGR6 [LGR6] (agonist, full agonist, non-selective; human; PMID 21727895, 21693646)